Data on one enzyme class from the literature (BRENDA)
Reaction: L-valine + pyruvate = 3-methyl-2-oxobutanoate + L-alanine
Natural substrates and products in Escherichia coli: L-alanine + 3-methyl-2-oxobutanoate -> L-valine + pyruvate (this enzyme deficiency results in conditional isoleucine auxotrophy in the presence of alanine) [Falkinham 1979]; L-alanine + 3-methyl-2-oxobutanoate <=> L-valine + pyruvate (mutations in the gene encoding this enzyme are silent unless they are combined with mutations involved in isoleucine-valine biosynthesis) [Berg 1983]
Substrates and products in Escherichia coli: L-alanine + 3-methyl-2-oxobutanoate -> L-valine + pyruvate [Falkinham 1979]; L-alanine + 3-methyl-2-oxobutanoate <=> L-valine + pyruvate [Berg 1983]
Cofactors in Escherichia coli: pyridoxal 5'-phosphate [Pena-Soler 2014]
Inhibitors (-) in Escherichia coli: L-alanine (growing this microorganism in the presence of alanine represses transaminase C activity) [Falkinham 1979]; L-leucine (growing this microorganism in the presence of leucine represses transaminase C activity) [Falkinham 1979]; L-alanine [Berg 1983]; L-leucine [Berg 1983]
Temperature optimum in Escherichia coli: 37 °C (assay at) [Falkinham 1979]
Crystal structure in Escherichia coli: homology modeling of structure and comparison with alanine transaminases AlaA and AlaC of Escherichia coli. The enzymes shared the same set of residues for binding the phosphate group and pyrimidine ring of the cofactor. Despite a high degree of sequence conservation in the active site, AvtA is thre least effective due to several changes in residues stabilizing the phosphate group and the secong half reaction [Pena-Soler 2014]
Cloning in Escherichia coli: expression in Escherichia coli [Pena-Soler 2014]
Natural substrates and products in Salmonella enterica subsp. enterica serovar Typhimurium: L-alanine + 3-methyl-2-oxobutanoate <=> L-valine + pyruvate (mutations in the gene encoding this enzyme are silent unless they are combined with mutations involved in isoleucine-valine biosynthesis) [Berg 1983]; L-alanine + 3-methyl-2-oxobutanoate <=> L-valine + pyruvate (probably involved in alanine biosynthesis, transaminase C is found at reduced levels upon starvation for any one of several amino acids) [Berg 1983]
Substrates and products in Salmonella enterica subsp. enterica serovar Typhimurium: L-alanine + 3-methyl-2-oxobutanoate <=> L-valine + pyruvate [Berg 1983]
Inhibitors (-) in Salmonella enterica subsp. enterica serovar Typhimurium: L-alanine (growing this microorganism in the presence of alanine represses the gene encoding transaminase C) [Berg 1983]; L-leucine (growing this microorganism in the presence of leucine represses the gene encoding transaminase C) [Berg 1983]; L-valine (growing this microorganism in the presence of valine diminishes transaminase C activity but does not repress avtA) [Berg 1983]
Inhibitors (-) in [Brevibacterium] flavum: beta-chloro-L-alanine [Melkonyan 2013]; DL-alpha-aminobutanoate [Melkonyan 2013]; L-Cycloserine [Melkonyan 2013]
IC50 in [Brevibacterium] flavum: 4.1 mM for L-Cycloserine (pH 8.0, temperature not specified in the publication) [Melkonyan 2013]; 20 mM for beta-chloro-L-alanine (above 20 mM, pH 8.0, temperature not specified in the publication) [Melkonyan 2013]; 80 mM for DL-alpha-aminobutanoate (above 80 mM, pH 8.0, temperature not specified in the publication) [Melkonyan 2013]
Natural substrates and products in Corynebacterium glutamicum: 3-methyl-2-oxobutanoate + L-glutamate -> L-valine + 2-oxoglutarate (the transamination of ketoisovalerate (KIV) to valine is carried out mainly by the transaminase B enzyme, with the transaminase C enzyme playing a minor role) [Magnus 2006]
Substrates and products in Corynebacterium glutamicum: 3-methyl-2-oxobutanoate + L-glutamate -> L-valine + 2-oxoglutarate [Magnus 2006]

Enzyme: EC 2.6.1.66: valine-pyruvate transaminase.
Class: Transferases > Transferring nitrogenous groups > Transaminases
Synonyms: alanine-valine transaminase, aminotransferase, alanine-oxoisovalerate, aminotransferase, valine-pyruvate, AvtA, transaminase C
BRENDA pathways: alanine metabolism; valine metabolism
KEGG pathways: Biosynthesis of secondary metabolites; Glucosinolate biosynthesis; Pantothenate and CoA biosynthesis; Valine, leucine and isoleucine biosynthesis; Valine, leucine and isoleucine degradation
MetaCyc pathways: L-alanine biosynthesis I; L-valine biosynthesis; L-valine degradation I; L-valine degradation II; L-valine degradation III (oxidative Stickland reaction); even iso-branched-chain fatty acid biosynthesis
Protein in Escherichia coli: studied in [Falkinham 1979]; K12, strain W3110 [Berg 1983]; avtA (P09053) [Pena-Soler 2014]
Names used in Escherichia coli: AvtA [Pena-Soler 2014]
Protein in Salmonella enterica subsp. enterica serovar Typhimurium: LT2 strains, avtA gene [Berg 1983]
Protein in [Brevibacterium] flavum: studied in [Melkonyan 2013]
Protein in Corynebacterium glutamicum: studied in [Magnus 2006]
Names used in Corynebacterium glutamicum: transaminase C [Magnus 2006]
Protein in [Brevibacterium] flavum ATCC 14067: studied in [Melkonyan 2013]

References:
[Falkinham 1979] Falkinham, J.O. Identification of a mutation affecting an alanine-alpha-ketoisovalerate transaminase activity in Escherichia coli K-12 (1979), Mol. Gen. Genet., 176, 147-149.
[Berg 1983] Berg, C.M.; Whalen, W.A.; Archambault, L.B. Role of alanine-valine transaminase in Salmonella typhimurium and analysis of an avtA:Tn5 mutant (1983), J. Bacteriol., 155, 1009-1014.
[Magnus 2006] Magnus, J.B.; Hollwedel, D.; Oldiges, M.; Takors, R. Monitoring and modeling of the reaction dynamics in the valine/leucine synthesis pathway in Corynebacterium glutamicum (2006), Biotechnol. Prog., 22, 1071-1083.
[Melkonyan 2013] Melkonyan, L.; Avetisova, G.; Hambardzumyan, A.; Chakhalyan, A.; Saghyan, A. Study of regulation of some key enzymes of L-alanine biosynthesis by Brevibacterium flavum producer strains (2013), Appl. Biochem. Microbiol., 49, 120-124.
[Pena-Soler 2014] Pena-Soler, E.; Fernandez, F.J.; Lopez-Estepa, M.; Garces, F.; Richardson, A.J.; Quintana, J.F.; Rudd, K.E.; Coll, M.; Vega, M.C. Structural analysis and mutant growth properties reveal distinctive enzymatic and cellular roles for the three major L-alanine transaminases of Escherichia coli (2014), PLoS ONE, 9, e102139.